UBA6-DT (Homo sapiens): relations recorded in Comparative Toxicogenomics Database

UBA6-DT is affected by N,N-diethyl-m-toluamide [PMID 28991164]; bisphenol A [PMID 31601247]; cisplatin [PMID 27392435]; doxorubicin [PMID 29803840]; fipronil [PMID 28991164]; perfluorononanoic acid [PMID 32588087]; valproic acid [PMID 29154799].